One subsystem of OptFlux repository model iMF721, a genome-scale metabolic model of an organism that the file does not name: 10 reactions and 8 genes.
The model file names no subsystems; reactions are grouped by the subsystem or pathway that their identifiers have in BiGG, VMH, KEGG or MetaCyc, so a group may be only a fragment of its pathway.

- NAD + 5-Methyltetrahydrofolate ⇌ NADH + H+ + 5-10-Methylenetetrahydrofolate in the cytosol. 5-methyltetrahydrofolate:NAD+ oxidoreductase (EC 1.5.1.20), encoded by AUTOCOMPLETION.
- NADP + 5-10-Methylenetetrahydrofolate ⇌ NADPH + 5-10-Methenyltetrahydrofolate in the cytosol. 5,10-methylenetetrahydrofolate:NADP+ oxidoreductase (EC 1.5.1.5), encoded by PSHAa2064.
- H2O + 5-10-Methenyltetrahydrofolate ⇌ H+ + 10-Formyltetrahydrofolate in the cytosol. 5,10-Methenyltetrahydrofolate 5-hydrolase(decyclizing) (EC 6.3.4.3), encoded by PSHAa2064.
- 10-Formyltetrahydrofolate + L-Methionyl-tRNA ⇌ H+ + Tetrahydrofolate + N-Formylmethionyl-tRNA in the cytosol. 10-Formyltetrahydrofolate:L-methionyl-tRNA N-formyltransferase (EC 2.1.2.9), encoded by PSHAa0022.
- NADP + Tetrahydrofolate ⇌ NADPH + H+ + Dihydrofolate in the cytosol. 5,6,7,8-Tetrahydrofolate:NADP+ oxidoreductase (EC 1.5.1.3), encoded by (PSHAa2653) or (PSHAa0074).
- NADP + Dihydrofolate ⇌ NADPH + H+ + Folate in the cytosol. Dihydrofolate:NADP+ oxidoreductase (EC 1.5.1.3), encoded by (PSHAa2653) or (PSHAa0074).
- 2 H+ + Tetrahydrofolate + N-Formyl-GAR ⇌ H2O + 5-10-Methenyltetrahydrofolate + GAR in the cytosol. (2) H+ + Tetrahydrofolate + N-Formyl-GAR => H2O + 5-10-Methenyltetrahydrofolate + GAR (EC 2.1.2.2), encoded by GapFill.
- H2O + 5-10-Methenyltetrahydrofolate ⇌ H+ + 5-Formyltetrahydrofolate in the cytosol. S-Aminomethyldihydrolipoylprotein:(6S)-tetrahydrofolate (EC 2.1.2.10), encoded by PSHAa2475.
- ATP + 5-Formyltetrahydrofolate → ADP + Phosphate + 5-10-Methenyltetrahydrofolate in the cytosol. 5-Formyltetrahydrofolate cyclo-ligase (ADP-forming) (EC 6.3.3.2), encoded by PSHAa0668.
- NADP + 5-Methyltetrahydrofolate ⇌ NADPH + 5-10-Methylenetetrahydrofolate + H+ in the cytosol. 5-methyltetrahydrofolate:NADP+ oxidoreductase (EC 1.5.1.20), encoded by GapFill.

Subsystem: One carbon pool by folate